C21orf2: innate immunity interactions
Curated in InnateDB. Organism: Homo sapiens.

- ATOX1 interacts with C21orf2 (physical association). two hybrid, PMID 25416956